Tlx1 (MGI:MGI:98769)
GO-CAM causal activity model. Organism: Mus musculus.

Annotated activities:
- Tlx1 acts causally upstream of or within positive regulation of transcription by RNA polymerase II [direct assay: PMID 15944191]
- Tlx1 acts causally upstream of or within central nervous system development [mutant phenotype: PMID 12023301]
- Tlx1 acts causally upstream of or within cell fate commitment (occurs in spleen primordium) [mutant phenotype: PMID 11356032]
- Tlx1 acts causally upstream of or within spleen development (results in development of spleen primordium) [mutant phenotype: PMID 11356032]
- Tlx1 acts causally upstream of or within positive regulation of cell population proliferation [mutant phenotype: PMID 15944191]
- Tlx1 acts causally upstream of or within lymph node development [author statement supported by traceable reference: PMID 10687308]
- Tlx1 acts causally upstream of or within neuron differentiation (occurs in spinal cord) [mutant phenotype: PMID 12023301]
- Tlx1 acts causally upstream of or within animal organ formation (results in formation of anatomical entity spleen primordium) [mutant phenotype: PMID 11356032]
- Tlx1 acts causally upstream of or within spleen development (results in development of spleen) [genetic interaction: PMID 15944191]
- Tlx1 has protein binding; input Pbx1 [physical interaction: PMID 15944191]